Ortholog: spore coat protein JB
KEGG ortholog K06333
Symbol: cotJB

Functional classification:
- KEGG Orthology (KO) > Not Included in Pathway or Brite > Unclassified: signaling and cellular processes > Cell growth

Genes in model organisms:
- Bacillus subtilis subsp. subtilis 168: cotJB

References:
- Henriques AO et al. Characterization of cotJ, a sigma E-controlled operon affecting the polypeptide composition of the coat of Bacillus subtilis spores. J Bacteriol 177:3394-406 (1995) PMID:7768848
